MNXR145827: sterol 14alpha-demethylase

Reaction: 4alpha-methyl-5alpha-ergosta-8,14,24(28)-trien-3beta-ol + formate + 3 an oxidized flavin + 4 H2O = 3 a reduced flavin + obtusifoliol + 3 O2
Not balanced or not checked.
Compounds:
- 4alpha-methyl-5alpha-ergosta-8,14,24(28)-trien-3beta-ol (MNXM2619; chebi:30109), C29H46O, charge 0, SMILES C=C(CC[C@@H](C)[C@H]1CC=C2C3=C(CC[C@@]21C)[C@@]1(C)CC[C@H](O)[C@@H](C)[C@@H]1CC3)C(C)C
- formate (MNXM39; chebi:15740), CHO2, charge -1, SMILES [H]C(=O)[O-]
- an oxidized flavin (MNXM729100; chebi:60531), C12H8N4O2*, charge -1, SMILES [*]N1C2=CC(C)=C(C)C=C2N=C2C(=O)[N-]C(=O)N=C21
- H2O (WATER; mnx:WATER), H2O, charge 0, SMILES [H]O[H]
- a reduced flavin (MNXM728238; chebi:62787), C12H11N4O2*, charge 0, SMILES [*]N1C2=CC(C)=C(C)C=C2NC2=C1NC(=O)NC2=O
- obtusifoliol (MNXM732526; chebi:17791), C30H50O, charge 0, SMILES C=C(CC[C@@H](C)[C@H]1CC[C@@]2(C)C3=C(CC[C@]12C)[C@@]1(C)CC[C@H](O)[C@@H](C)[C@@H]1CC3)C(C)C
- O2 (MNXM735438; chebi:15379), O2, charge 0, SMILES O=O
EC numbers: 1.14.14.154 (sterol 14alpha-demethylase)

The same reaction in each source database:
- MetaCyc 1.14.13.70-RXN: obtusifoliol + 3 dioxygen + 3 a reduced [NADPH-hemoprotein reductase] => 4alpha-methyl-5alpha-ergosta-8,14,24(28)-trien-3beta-ol + formate + 4 H2O + 3 an oxidized [NADPH-hemoprotein reductase] + H+
